Prostaglandin F synthase 1 (gene AKR1C3, UniProt P05980, BMDBP00993)

Organism: Bos taurus
Type: enzyme
EC: 1.1.1.-, 1.1.1.210, 1.1.1.53, 1.1.1.62, 1.1.1.357, 1.1.1.188, 1.1.1.239, 1.1.1.64
General function: Involved in prostaglandin-F synthase activity
Specific function: Catalyzes the reduction of PGD(2) and PGH(2) to PGF(2 alpha) and a stereoisomer, respectively. It has a broad substrate specificity and reduces also other carbonyl compounds.

Associated metabolites
NADP; NADPH

Pathways
Lipid metabolism; Prostaglandin biosynthesis